Relations of Homo sapiens NF2 in Comparative Toxicogenomics Database, through Pathway Commons
This database curates links between chemicals and genes. Its gene-to-gene pairs are inferred by rule, often only because both genes are linked to the same chemical, so the cited papers may not show a direct effect.

NF2 controls expression of MT1A [PMID 35027733]; SLC30A2 [PMID 35027733].
NF2 is affected by 4-hydroxynon-2-enal [PMID 12419474]; Arsenic Trioxide [PMID 11940349, 25258189]; FR900359 [PMID 37730182]; Selenium [PMID 19244175]; Vitamin E [PMID 19244175]; Zinc deficiency [PMID 16870260]; acrolein [PMID 32699268]; alpha-pinene [PMID 32699268]; amiodarone [PMID 19774075]; amphotericin B [PMID 28534445]; benzophenanthridine [PMID 23117580]; cisplatin [PMID 27392435]; cobalt dichloride [PMID 19320972]; copper(II) sulfate [PMID 19549813]; coumarin [PMID 35688186]; dicrotophos [PMID 28302478]; doxorubicin [PMID 29803840]; geldanamycin [PMID 26705709]; hydrogen peroxide [PMID 12419474]; ivermectin [PMID 32959892]; lipopolysaccharide [PMID 35953652]; menadione [PMID 20044591]; methotrexate [PMID 24449571]; nickel atom [PMID 24768652]; ozone [PMID 32699268].
NF2 is affected by sevoflurane [PMID 35953652]; silicon dioxide [PMID 25895662]; sunitinib [PMID 31533062]; tert-butyl hydroperoxide [PMID 12419474]; torcetrapib [PMID 23228038]; volatile organic compound [PMID 32699268]; zinc dichloride [PMID 16870260].